Pathway figure: Stepwise improvement of a circular network of CMIO
Paper: A Hypothesis: Life Initiated from Two Genes, as Deduced from the RNA World Hypothesis and the Characteristics of Life-Like Systems. Kunio Kawamura. Life (Basel). 2016 Sep;6(3):29. PMC5041005, F7

Caption: Stepwise improvement of a circular network of CMIO. The overall rate of the circular network was very slow with different reaction rates, where the slowest rate limits the overall rate of the circular network. If the slowest process were accelerated where the slowest reaction became faster than the second-slowest process, the second-slowest pathway became the limit of the overall rate of the network. Thus, the second-slowest process will be the next target, for which a second new gene emerging by a random mutation in CCSI would have accelerated the second-slowest reaction rate faster than other reaction processes. Repetitive step-by-step accelerations in the circular network by gene mutations in CCSI could have improved the whole metabolic circular processes, which gradually replaced the narrow arrows, indicating slow rates with the bold arrows indicating fast rates.
